# GT1b + H2O <=> GD1b + N-Acetylneuraminate
KEGG reaction R05998

[Equation]
GT1b + H2O <=> GD1b + N-Acetylneuraminate

[Compounds]
H2O (C00001, H2O)
N-Acetylneuraminate (C00270, C11H19NO9)

[Enzymes]
exo-alpha-sialidase (EC 3.2.1.18)

[Comment]
Same as: R05117
